Reaction: trans-3-Tetradecenoyl-CoA <-> trans-Tetradec-2-enoyl-CoA (SABIO-RK)
MetaNetX Reaction: MNXR151249
Rhea Reaction: 47478 47479 47476 47477
MetaCyc Reaction: RXN-14716

Rattus norvegicus: dodecenoyl-CoA isomerase (EC 5.3.3.8), Ehhadh (P07896). Source: Functional characterization of Delta3,Delta2-enoyl-CoA isomerases from rat liver (PMID 11781327).
  trans-3-Tetradecenoyl-CoA => trans-Tetradec-2-enoyl-CoA; tissue liver; rate law Michaelis-Menten; pH 8, 25 °C; kcat 1.4 ± 0.26 s^-1, Km(trans-3-Tetradecenoyl-CoA) 3.2e-05 ± 1.1e-05 M, kcat/Km(trans-3-Tetradecenoyl-CoA) 4.4e+04 M^-1 s^-1
Rattus norvegicus: dodecenoyl-CoA isomerase (EC 5.3.3.8), Eci1 (P23965). Source: Functional characterization of Delta3,Delta2-enoyl-CoA isomerases from rat liver (PMID 11781327).
  trans-3-Tetradecenoyl-CoA => trans-Tetradec-2-enoyl-CoA; tissue liver; rate law Michaelis-Menten; pH 8, 25 °C; Km(trans-3-Tetradecenoyl-CoA) 4.8e-05 ± 4.7e-06 M, kcat/Km(trans-3-Tetradecenoyl-CoA) 4.2e+05 M^-1 s^-1, kcat 20 ± 1.2 s^-1
Rattus norvegicus: dodecenoyl-CoA isomerase (EC 5.3.3.8), Eci2 (Q5XIC0). Source: Functional characterization of Delta3,Delta2-enoyl-CoA isomerases from rat liver (PMID 11781327).
  trans-3-Tetradecenoyl-CoA => trans-Tetradec-2-enoyl-CoA; tissue liver; rate law Michaelis-Menten; pH 8, 25 °C; Km(trans-3-Tetradecenoyl-CoA) 2.9e-05 ± 3.8e-06 M, kcat 540 ± 38 s^-1, kcat/Km(trans-3-Tetradecenoyl-CoA) 1.9e+07 M^-1 s^-1